IFNA4 (Homo sapiens): relations recorded in Comparative Toxicogenomics Database

IFNA4 is affected by Glyphosate [PMID 31295307]; aflatoxin B1 [PMID 27153756]; benzo[a]pyrene [PMID 27901495]; cobalt dichloride [PMID 17553155]; lipopolysaccharide; triclosan [PMID 20507366].